Aryl dialkyl phosphate (cpd12278) in ModelSEED biochemistry

formula C6H5O4PR2, charge 0, mass 174.0; SMILES *OP(=O)(O*)Oc1ccccc1

KEGG C03254

Consumed in:
- H2O + Aryl dialkyl phosphate <=> H+ + Aryl alcohol + Dialkyl phosphate (rxn06543, EC 3.1.8.1)
- H2O + Aryl dialkyl phosphate <=> H+ + Phenol + Dialkyl phosphate (rxn11584, EC 3.1.8.1)